Hp1bp1 (MGI:MGI:109371)
Organism: Mus musculus
Type: Gene Ontology causal activity model

Annotated activities:
- Hp1bp1 has protein binding; input Cbx5 [physical interaction: PMID 8978696]